Transport of Man5GlcNAc2-PP-dolichol
KEGG network element N00830, Homo sapiens
Type: Reference

## Definition
G00006 -- RFT1 -> G00006(ER)

## Steps
1. G00006 ((GlcNAc)2 (Man)5 (PP-Dol)1) is converted or moved to G00006(ER) ((GlcNAc)2 (Man)5 (PP-Dol)1) by RFT1.

## Metabolites
- G00006

## Genes
- RFT1; RFT1 homolog (GeneID 91869)

## Network maps
- N-Glycan biosynthesis (nt06015)
